SPAG11A
Organism: Homo sapiens
Identifier: Q6PDA7
Protein name: Sperm-associated antigen 11A

Regulation collected from pathway and interaction resources:
AR (Androgen receptor) regulates transcription of SPAG11A [HTRIdb; PMID 20610535]

Intercellular roles and location: ecm, extracellular, secreted